# Perlman syndrome
KEGG disease H01412
Category: Congenital malformation

Perlman syndrome is a rare autosomal recessive overgrowth disorder characterized by polyhydramnios with neonatal macrosomia, visceromegaly, distinctive facial appearance, renal dysplasia, nephroblastomatosis, and predisposition to Wilms tumor. It has been reported that germline mutations in DIS3L2 cause this disease.

[Genes]
  DIS3L2 (DIS3 like 3'-5' exoribonuclease 2)

[Classification]
  Human diseases in ICD-11 classification > 20 Developmental anomalies > Multiple developmental anomalies or syndromes > LD2C  Overgrowth syndromes

[Comment]
  Perlman syndrome is with phenotypic similarities to Beckwith-Wiedemann syndrome. [DS:H00713]

[Cross-references]
  ICD-11: LD2C
  MeSH: C536399
  OMIM: 267000

[References]
  Astuti D et al. Germline mutations in DIS3L2 cause the Perlman syndrome of overgrowth and Wilms tumor susceptibility. Nat Genet 44:277-84 (2012) doi:10.1038/ng.1071
  Alessandri JL et al. Perlman syndrome: report, prenatal findings and review. Am J Med Genet A 146A:2532-7 (2008) doi:10.1002/ajmg.a.32391
